10-Hydroxymorroniside
KEGG compound C11660

Properties
Formula: C17H26O12
Exact mass: 422.1424
Mol weight: 422.3811

Cross-references
PubChem: 13825
ChEBI: 706
NIKKAJI: J778.645J
